Reaction: (2R)-2-O-[alpha-D-mannopyranosyl-(1->2)-alpha-D-glucopyranosyl]-3-phospho-glycerate + H2O = (2R)-2-O-[alpha-D-mannopyranosyl-(1->2)-alpha-D-glucopyranosyl]-glycerate + phosphate
Mass and charge balanced.

The same reaction in each source database:
- MetaCyc: 2-[2-O-(alpha-D-mannopyranosyl)-(1->2)-alpha-D-glucopyranosyl]-3-phospho-D-glycerate + H2O => 2-[2-O-(alpha-D-mannopyranosyl)-(1->2)-alpha-D-glucopyranosyl]-D-glycerate + phosphate
- Rhea: (2R)-2-O-[alpha-D-mannopyranosyl-(1->2)-alpha-D-glucopyranosyl]-3-phospho-glycerate + H2O = (2R)-2-O-[alpha-D-mannopyranosyl-(1->2)-alpha-D-glucopyranosyl]-glycerate + phosphate
- ModelSEED: H2O + 2-[2-O-(alpha-D-mannopyranosyl)-alpha-D-glucopyranosyl]-3-phospho-D-glycerate = Phosphate + 2-[2-O-(alpha-D-mannopyranosyl)-alpha-D-glucopyranosyl]-D-glycerate

Names: 2-(alpha-D-glucopyranosyl)-3-phospho-D-glycerate phosphatase; RXN-12039.c
EC numbers: 3.1.3; 3.1.3.-
Source identifiers: MetaCyc RXN-12039, Rhea 47696, ModelSEED rxn22340
MetaNetX MNXR117307
